hsa-miR-487b-3p
Organism: Homo sapiens
Identifier: MIMAT0003180

Regulation collected from pathway and interaction resources:
HNF4A (Hepatocyte nuclear factor 4-alpha) induces transcription of hsa-miR-487b-3p [TransmiR; PMID 23775631]